EC 2.7.6.4: nucleotide diphosphokinase

Reaction catalysed:
- a nucleoside 5'-phosphate + ATP = a 5'-phosphonucleoside 3'-diphosphate + AMP + H(+)
Other names: nucleotide pyrophosphokinase
Comments:
- Acts on the 5'-mono-, di- and triphosphate derivatives of purine nucleosides.
Class: Transferases (EC 2.-.-.-) > Transferring phosphorus-containing groups (EC 2.7.-.-) > Diphosphotransferases (EC 2.7.6.-)
Rhea reactions: a nucleoside 5'-phosphate + ATP = a 5'-phosphonucleoside 3'-diphosphate + AMP + H(+) (RHEA:12713)
